Reaction: H+ + NADPH + O2 + Estradiol-17beta <-> H2O + NADP+ + 4-Hydroxyestradiol-17beta (SABIO-RK)
MetaNetX Reaction: MNXR124835

Homo sapiens: unspecific monooxygenase (EC 1.14.14.1).
  Estradiol-17beta + O2 + H+ + NADPH => 4-Hydroxyestradiol-17beta + H2O + NADP+; recombinant; pH 7.4, 37 °C; Km(Estradiol-17beta) 5.3e-06 ± 3e-07 M, Vmax/Km(Estradiol-17beta) 1.183e+04 M^-1 s^-1, concentration(Estradiol-17beta) 0 to 1.28e-05 M, concentration(NADPH) 0.0005 M, Vmax 0.06333 ± 0.001667 mol s^-1 mol^-1, concentration(unknown compound) 1.4e-08 M
  Estradiol-17beta + O2 + NADPH + H+ => 4-Hydroxyestradiol-17beta + H2O + NADP+; recombinant; pH 7.4, 37 °C; Vmax/Km(Estradiol-17beta) 1.217e+04 M^-1 s^-1, concentration(Estradiol-17beta) 0 to 1.28e-05 M, concentration(NADPH) 0.0005 M, Km(Estradiol-17beta) 6.4e-06 ± 1.9e-06 M, concentration(unknown compound) 1.4e-08 M, Vmax 0.07833 ± 0.003333 mol s^-1 mol^-1
  NADPH + Estradiol-17beta + H+ + O2 => H2O + NADP+ + 4-Hydroxyestradiol-17beta; recombinant; pH 7.4, 37 °C; concentration(Estradiol-17beta) 0 to 1.28e-05 M, Km(Estradiol-17beta) 6.4e-06 ± 2e-07 M, concentration(NADPH) 0.0005 M, concentration(unknown compound) 1.4e-08 M, Vmax 0.055 ± 0.003333 mol s^-1 mol^-1, Vmax/Km(Estradiol-17beta) 8500 M^-1 s^-1
  O2 + Estradiol-17beta + NADPH + H+ => H2O + 4-Hydroxyestradiol-17beta + NADP+; recombinant; pH 7.4, 37 °C; concentration(Estradiol-17beta) 0 to 1.28e-05 M, Km(Estradiol-17beta) 7e-06 ± 1e-06 M, concentration(NADPH) 0.0005 M, Vmax 0.06 ± 0.01 mol s^-1 mol^-1, concentration(unknown compound) 1.4e-08 M, Vmax/Km(Estradiol-17beta) 8500 M^-1 s^-1
  H+ + NADPH + Estradiol-17beta + O2 => H2O + 4-Hydroxyestradiol-17beta + NADP+; recombinant; pH 7.4, 37 °C; concentration(NADPH) 0.0005 M, Km(Estradiol-17beta) 1.21e-05 ± 1e-06 M, Vmax/Km(Estradiol-17beta) 2833 M^-1 s^-1, concentration(Estradiol-17beta) 0 to 1.28e-05 M, concentration(unknown compound) 1.4e-08 M, Vmax 0.035 ± 0.001667 mol s^-1 mol^-1
Homo sapiens: unspecific monooxygenase (EC 1.14.14.1), CYP1A2 (P05177). Source: Roles of cytochromes P450 1A2 and 3A4 in the oxidation of estradiol and estrone in human liver microsomes (PMID 9625734).
  NADPH + Estradiol-17beta + H+ + O2 => NADP+ + 4-Hydroxyestradiol-17beta + H2O; tissue liver
Homo sapiens: unspecific monooxygenase (EC 1.14.14.1), CYP3A4 (P08684). Source: Roles of cytochromes P450 1A2 and 3A4 in the oxidation of estradiol and estrone in human liver microsomes (PMID 9625734).
  H+ + O2 + NADPH + Estradiol-17beta => 4-Hydroxyestradiol-17beta + H2O + NADP+; tissue liver
Homo sapiens: unspecific monooxygenase (EC 1.14.14.1), CYP1B1 (Q16678). Source: Catalytic properties of polymorphic human cytochrome P450 1B1 variants (PMID 10426814).
  H+ + NADPH + Estradiol-17beta + O2 => H2O + NADP+ + 4-Hydroxyestradiol-17beta
  NADPH + Estradiol-17beta + H+ + O2 => NADP+ + 4-Hydroxyestradiol-17beta + H2O
  NADPH + H+ + Estradiol-17beta + O2 => NADP+ + 4-Hydroxyestradiol-17beta + H2O
  Estradiol-17beta + NADPH + O2 + H+ => H2O + NADP+ + 4-Hydroxyestradiol-17beta
  values for mutant CYP1B1 Ala119,Leu432, pH 7.4: Km(Estradiol-17beta) 5.1e-06 M, Km(Estradiol-17beta) 6.9e-06 M
  values for mutant CYP1B1 Ser119,Leu432, pH 7.4: Km(Estradiol-17beta) 5.2e-06 M, Km(Estradiol-17beta) 8.4e-06 M
  values for mutant CYP1B1 Ala119,Val432, pH 7.4: Km(Estradiol-17beta) 5.3e-06 M, Km(Estradiol-17beta) 5.7e-06 M
  values for mutant CYP1B1 Ser119,Val432, pH 7.4: Km(Estradiol-17beta) 2.5e-06 M, Km(Estradiol-17beta) 9e-07 M
Homo sapiens: unspecific monooxygenase (EC 1.14.14.1), CYP1B1 (Q16678). Source: Functional analysis of six different polymorphic CYP1B1 enzyme variants found in an Ethiopian population (PMID 11854439).
  NADPH + H+ + Estradiol-17beta + O2 => H2O + NADP+ + 4-Hydroxyestradiol-17beta; recombinant; pH 7.4, 37 °C; Vmax/Km(Estradiol-17beta) 2000 M^-1 s^-1, Vmax 0.02833 ± 0.003333 mol s^-1 mol^-1, concentration(Estradiol-17beta) 0 to 1.28e-05 M, concentration(unknown compound) 1.4e-08 M, Km(Estradiol-17beta) 1.34e-05 ± 1.3e-06 M, concentration(NADPH) 0.0005 M
Homo sapiens: unspecific monooxygenase (EC 1.14.14.1), CYP1B1 (Q16678). Source: A kaempferol-3-O-β-d-glucoside, intervention effect of astragalin on estradiol metabolism (PMID 31152828).
  H+ + O2 + NADPH + Estradiol-17beta => 4-Hydroxyestradiol-17beta + NADP+ + H2O; rate law Michaelis-Menten; recombinant; 37 °C; Vmax 0.03695 ± 0.00275 mol s^-1 mol^-1, concentration(NADPH) 0.0005 M, concentration(unknown compound) 1e-11 M, Km(Estradiol-17beta) 9.42e-07 M, concentration(Estradiol-17beta) 0 to 4e-05 M
  O2 + Estradiol-17beta + H+ + NADPH => 4-Hydroxyestradiol-17beta + H2O + NADP+; inhibited by Kaempferol
  Estradiol-17beta + O2 + NADPH + H+ => 4-Hydroxyestradiol-17beta + NADP+ + H2O; inhibited by Kaempferol 3-O-glucoside
  O2 + H+ + Estradiol-17beta + NADPH => H2O + NADP+ + 4-Hydroxyestradiol-17beta; inhibited by Kaempferol; rate law Mixed inhibition; recombinant; 37 °C; concentration(Estradiol-17beta) 0 to 4e-05 M, concentration(NADPH) 0.0005 M, Vmax 1.705e-08 ± 3.85e-09 mol s^-1 g^-1, concentration(unknown compound) 1e-11 M, concentration(Kaempferol) 0 to 5e-05 M, Ki(Kaempferol) 2.631e-06 ± 3.81e-07 M
  O2 + Estradiol-17beta + H+ + NADPH => NADP+ + H2O + 4-Hydroxyestradiol-17beta; inhibited by Kaempferol 3-O-glucoside; rate law Mixed inhibition; recombinant; 37 °C; concentration(unknown compound) 1e-11 M, concentration(NADPH) 0.0005 M, Ki(Kaempferol 3-O-glucoside) 4.061e-06 ± 7.37e-07 M, concentration(Kaempferol 3-O-glucoside) 0 to 5e-05 M, Vmax 2.428e-08 mol s^-1 g^-1, concentration(Estradiol-17beta) 0 to 4e-05 M